MNXR105361: (5-Glutamyl)-peptide:amino-acid 5-glutamyltransferase Cyanoamino acid metabolism

Reaction: 3-cyano-L-alanine (MNXM1105116) + H(+) (MNXM1) + L-glutamate (MNXM741173) = gamma-glutamyl-beta-cyanoalanine (MNXM11629) + H2O (WATER)
Mass and charge balanced.
Compounds:
- 3-cyano-L-alanine (MNXM1105116; chebi:77860), C4H6N2O2, charge 0, SMILES N#CC[C@H]([NH3+])C(=O)[O-]
- H(+) (MNXM1; mnx:PROTON), H, charge 1, SMILES [H+]
- L-glutamate (MNXM741173; chebi:29985), C5H8NO4, charge -1, SMILES [NH3+][C@@H](CCC(=O)[O-])C(=O)[O-]
- gamma-glutamyl-beta-cyanoalanine (MNXM11629; chebi:10565), C9H13N3O5, charge 0, SMILES N#CC[C@H](NC(=O)CC[C@H](N)C(=O)O)C(=O)O
- H2O (WATER; mnx:WATER), H2O, charge 0, SMILES [H]O[H]
EC numbers: 2.3.2.2 (gamma-glutamyltransferase)

The same reaction in each source database:
- BiGG r0648 ((5-Glutamyl)-peptide:amino-acid 5-glutamyltransferase Cyanoamino acid metabolism): H2O H2O + Gamma-Glutamyl-beta-cyanoalanine = L-Glutamate + H+ + L-3-Cyanoalanine
- KEGG R03970 ((5-glutamyl)-peptide:amino-acid 5-glutamyltransferase): 3-Cyano-L-alanine + L-Glutamate <=> gamma-Glutamyl-beta-cyanoalanine + H2O
- ModelSEED rxn02791 ((5-Glutamyl)-peptide:amino-acid 5-glutamyltransferase; R03970): L-Glutamate + L-3-Cyanoalanine = H2O + gamma-Glutamyl-beta-cyanoalanine
- VMH 5GLUP5T1: h + L-glutamate + L-3-Cyanoalanine => Water + gamma-Glutamyl-beta-cyanoalanine
- VMH r0648: h + L-glutamate + L-3-Cyanoalanine => Water + gamma-Glutamyl-beta-cyanoalanine
